3beta,22alpha-dihydroxysteroid 3-dehydrogenase
Rhea reaction RHEA:69971

Enzyme classification: EC 1.14.19.79, 3beta,22alpha-dihydroxysteroid 3-dehydrogenase
Equation: (22S)-22-hydroxycampesterol + reduced [NADPH--hemoprotein reductase] + O2 = (22S)-22-hydroxycampest-4-en-3-one + oxidized [NADPH--hemoprotein reductase] + 2 H2O + H(+)
Left side:
- (22S)-22-hydroxycampesterol: CHEBI:72331; formula C28H48O2, charge 0; SMILES CC(C)[C@H](C)C[C@H](O)[C@@H](C)[C@H]1CC[C@H]2[C@@H]3CC=C4C[C@@H](O)CC[C@]4(C)[C@H]3CC[C@]12C
- reduced [NADPH--hemoprotein reductase]: GENERIC:11964; reactive part FMNH2 (CHEBI:57618)
- O2 [dioxygen]: CHEBI:15379; formula O2, charge 0; SMILES O=O
Right side:
- (22S)-22-hydroxycampest-4-en-3-one: CHEBI:72330; formula C28H46O2, charge 0; SMILES CC(C)[C@H](C)C[C@H](O)[C@@H](C)[C@H]1CC[C@H]2[C@@H]3CCC4=CC(=O)CC[C@]4(C)[C@H]3CC[C@]12C
- oxidized [NADPH--hemoprotein reductase]: GENERIC:11965; reactive part FMN (CHEBI:58210)
- H(+) [hydron]: CHEBI:15378; formula H, charge 1; SMILES [H+]
- 2 x H2O [water]: CHEBI:15377; formula H2O, charge 0; SMILES O
Reaction SMILES (left to right): [H][C@@]12C/C=C3/C[C@@H](O)CC[C@]3(C)[C@@]1([H])CC[C@@]1(C)[C@@]2([H])CC[C@]1([H])[C@H](C)[C@@H](O)C[C@@H](C)C(C)C.CC1=C(C)C=C2C(=C1)NC1=C(NC(=O)NC1=O)N2C[C@H](O)[C@H](O)[C@H](O)COP(=O)([O-])[O-].O=O>>[H][C@@]12CC/C3=C/C(=O)CC[C@]3(C)[C@@]1([H])CC[C@@]1(C)[C@@]2([H])CC[C@]1([H])[C@H](C)[C@@H](O)C[C@@H](C)C(C)C.CC1=C(C)C=C2C(=C1)/N=C1/C(=O)[N-]C(=O)N=C1N2C[C@H](O)[C@H](O)[C@H](O)COP(=O)([O-])[O-].[H]O[H].[H]O[H].[H+]
Status: approved, chemically balanced.
Cross-references: MetaCyc RXN-4226; KEGG R07446

Enzymes curated in Swiss-Prot (2 proteins, 2 organisms):
- Arabidopsis thaliana (Mouse-ear cress): CYP90A1, 3beta,22alpha-dihydroxysteroid 3-dehydrogenase (Q42569; physiological direction left-to-right; experimental; PMID:22822057)
- Brachypodium distachyon (Purple false brome) (Trachynia distachya): CYP90A1, 3beta,22alpha-dihydroxysteroid 3-dehydrogenase (I1IUJ6; physiological direction left-to-right; experimental; PMID:32146811)

Literature: PMID:22822057
